Protein: ITCH (itchy E3 ubiquitin protein ligase)
Species: Homo sapiens
Database: PhosphoSitePlus regulatory sites
Protein type: EC 6.3.2.-; EC 6.3.2.19; Ligase; UBIQUITIN LIGASE; Ubiquitin conjugating system; Ubiquitin ligase
UniProt: Q96J02

Modified sites with a known effect (5):
- S161 phosphorylation: TTCSESAsQNDDGSR | function: molecular association, regulation; enzymatic activity, induced | protein binding: HECTD1 (disrupted) | note: ubiquitination and degradation of c-FLIP and c-JUN | PMID 23435430
- T222 phosphorylation: PSRPPPPtPRRPASV | function: enzymatic activity, induced | note: HER3 ubiquitination and degradation in cancer cells | PMID 27203743
- S257 phosphorylation: PSRPPRPsRPPPPTP | function: ubiquitination; intracellular localization | process: carcinogenesis, induced; signaling pathway regulation | note: ;  H1.2 ubiquitination; translocation to nucleus | PMID 30517763
- Y420 phosphorylation: QFNQRFIyGNQDLFA | function: molecular association, regulation | protein binding: JunB (disrupted) | PMID 16387660
- S687 phosphorylation: IDPEFYNsLIWVKEN | domain HECT | function: molecular association, regulation | protein binding: UBE2L3 (disrupted) | PMID 29212706
